# MYCN
Type: protein
Organism: Homo sapiens
Identifier: P04198
Protein name: N-myc proto-oncogene protein

Targets:
- MYCN increases the expression of ABCC1 by transcriptional regulation (indirect). PMID 7923112
- MYCN increases the expression of CTSD by transcriptional regulation (indirect). PMID 18566016
- MYCN increases the expression of SIRT2 by transcriptional regulation (indirect). PMID 23175188
- MYCN represses the expression of ABCB1 by transcriptional regulation (indirect). PMID 7923112
- MYCN represses the expression of MEF2C by transcriptional regulation (indirect). PMID 21261500